Mechanisms of luteolin in ameliorating intracerebral hemorrhage (ICH)-induced secondary brain injury (SBI)
Luteolin Exerts Neuroprotection via Modulation of the p62/Keap1/Nrf2 Pathway in Intracerebral Hemorrhage. Xin Tan, et al. Front Pharmacol. 2019;10:1551. PMC6985769, F7

Potential mechanisms of luteolin in ameliorating intracerebral hemorrhage (ICH)-induced secondary brain injury (SBI). Luteolin enhances autophagy, activates the sequestosome 1 (p62)/kelch‐like enoyl-coenzyme A hydratase(ECH)‐associated protein 1 (Keap1)/nuclear factor erythroid 2-related factor 2 (Nrf2) pathway, and plays an important role in neuroprotection and anti-oxidative processes, which suggests that luteolin may represent a promising drug for ameliorating ICH-induced SBI.

Automatic matches of the figure's words to Homo sapiens gene names (unchecked): KEAP1, HMOX1, NQO1
